MNXR164766: ultra-long-chain ceramide synthase

Reaction: sphing-4-enine (MNXM1364421) + 30-hydroxytriacontanoyl-CoA (MNXM819347) = H(+) (MNXM1) + CoA (MNXM727276) + N-(30-hydroxytriacontanoyl)-sphing-4-enine (MNXM745562)
Mass and charge balanced.
EC numbers: 2.3.1.298 (ultra-long-chain ceramide synthase)

The same reaction in each source database:
- MetaCyc RXN-20356: 30-hydroxytriacontanoyl-CoA + sphingosine => N-(30-hydroxytriacontanoyl)-sphingosine + coenzyme A + H+
